S-adenosylmethioninamine biosynthesis in Methylococcus capsulatus (strain ATCC 33009 / NCIMB 11132 / Bath)

Class: Amine and polyamine biosynthesis

Sub-pathway: S-adenosylmethioninamine from S-adenosyl-L-methionine
Step 1 of 1: S-adenosylmethionine decarboxylase proenzyme, gene speD (MCA1749), UniProt Q607L0, EC 4.1.1.50
  S-adenosyl-L-methionine + H(+) = S-adenosyl 3-(methylsulfanyl)propylamine + CO2 [RHEA:15981]
  Cofactors: pyruvate
  Function: Catalyzes the decarboxylation of S-adenosylmethionine to S-adenosylmethioninamine (dcAdoMet), the propylamine donor required for the synthesis of the polyamines spermine and spermidine from the diamine putrescine.
  Evidence for the pathway: by sequence model
